Protein: BMI1 (BMI1 proto-oncogene, polycomb ring finger)
Species: Homo sapiens
Database: PhosphoSitePlus regulatory sites
Protein type: EC 6.3.2.-; Ligase; Motility/polarity/chemotaxis; Oncoprotein; UBIQUITIN LIGASE; Ubiquitin conjugating system; Ubiquitin ligase
UniProt: P35226

Modified sites with a known effect (3):
- K81 ubiquitylation: TLQDIVYkLVPGLFK | function: protein degradation | process: cell growth, induced | PMID 31921558
- S110 phosphorylation: SADAANGsNEDRGEV | function: protein degradation | process: cell growth, induced | PMID 28270146
- S316 phosphorylation: ANRPRKSsVNGSSAT | function: molecular association, regulation | process: carcinogenesis, inhibited; cell growth, inhibited | other binding: DNA (disrupted) | note: inhibits self-renewal of hematopoietic progenitor cells | PMID 23092893
